EC 1.3.4.1: fumarate reductase (CoM/CoB)

Other names: thiol:fumarate reductase
Class: Oxidoreductases (EC 1.-.-.-) > Acting on the CH-CH group of donors (EC 1.3.-.-) > With a disulfide as acceptor (EC 1.3.4.-)
Reaction catalysed:
- coenzyme B + coenzyme M + fumarate = coenzyme M-coenzyme B heterodisulfide + succinate
Rhea reactions: coenzyme B + coenzyme M + fumarate = coenzyme M-coenzyme B heterodisulfide + succinate (RHEA:40235)
Comments:
- The enzyme, isolated from the archaeon Methanobacterium thermoautotrophicum, is very oxygen sensitive.
- It cannot use reduced flavins, reduced coenzyme F420, or NAD(P)H as an electron donor.
- Distinct from EC 1.3.1.6, EC 1.3.5.1 and EC 1.3.5.4.
- Formerly EC 1.3.98.2.
Cofactors recorded on its proteins: an oxidized flavin (1), [2Fe-2S] cluster (1), [4Fe-4S] cluster (1)

Swiss-Prot proteins (2 in 1 organisms):
- Methanothermobacter marburgensis (strain ATCC BAA-927 / DSM 2133 / JCM 14651 / NBRC 100331 / OCM 82 / Marburg) (Methanobacterium thermoautotrophicum): tfrA (D9PU00), tfrB (D9PUX5)
